12-DIACYL-3-O-ALPHA-D-GLUCOPYRANOSYL1 (cpd21799) in ModelSEED biochemistry

formula C17H26O15R2, charge 0; SMILES *C(=O)OC[C@H](CO[C@H]1O[C@H](CO)[C@@H](O)[C@H](O)[C@H]1O[C@H]1O[C@H](CO)[C@@H](O)[C@H](O)[C@H]1O)OC(*)=O

Synonyms: a 1,2-diacyl-3-O-(alpha-D-glucopyranosyl(1->2)-O-alpha-D-glucopyranosyl)-sn-glycerol

MetaCyc 12-DIACYL-3-O-ALPHA-D-GLUCOPYRANOSYL1

Formed in:
- 12-DIACYL-3-O-ALPHA-D-GLUCOPYRANOSYL- + UDP-GLUCOSE <=> UDP + H+ + 12-DIACYL-3-O-ALPHA-D-GLUCOPYRANOSYL1 (rxn17561, EC 2.4.1.208)
- UDP-glucose + 1,2-Diacyl-3-O-(alpha-D-glucopyranosyl)-sn-glycerol <=> UDP + H+ + 12-DIACYL-3-O-ALPHA-D-GLUCOPYRANOSYL1 (rxn46305, EC 2.4.1.208)